Novobiocin
Rattus norvegicus, Comparative Toxicogenomics Database, MeSH D009675

Interactions in context:
- [Novobiocin results in decreased activity of ABCG2 protein] which results in decreased secretion of Rosuvastatin Calcium (PMID 19853032)
